Caption: Gilvocarcin putative biosynthetic pathway, illustrating the final conversion from pregilvocarcin V to gilvocarcin V catalyzed by oxidoreductase GilR in an unusual lactone-forming reaction.
Paper: The Crystal Structure and Mechanism of an Unusual Oxidoreductase, GilR, Involved in Gilvocarcin V Biosynthesis. Nicholas Noinaj, et al. J Biol Chem. 2011 Jul 1;286(26):23533-23543. PMC3123116, F1
Pathway figure: Gilvocarcin putative biosynthetic pathway, illustrating the final conversion from pregilvocarcin V to gilvocarcin V catalyzed by oxidoreductase GilR in an unusual lactone-forming reaction
